Pathway: N-acetylneuraminate degradation
Organism: Haemophilus influenzae (strain ATCC 51907 / DSM 11121 / KW20 / Rd)

Class: Amino-sugar metabolism

Sub-pathway: D-fructose 6-phosphate from N-acetylneuraminate
Step 1 of 5: N-acetylneuraminate lyase, gene nanA (HI_0142), UniProt P44539, EC 4.1.3.3
  aceneuramate = aldehydo-N-acetyl-D-mannosamine + pyruvate [RHEA:23296] PMID:9535696
  Location: Cytoplasm
  Function: Catalyzes the reversible aldol cleavage of N-acetylneuraminic acid (sialic acid; Neu5Ac) to form pyruvate and N-acetylmannosamine (ManNAc) via a Schiff base intermediate.
  Evidence for the pathway: by sequence model
Step 2 of 5: N-acetylmannosamine kinase, gene nanK (HI_0144), UniProt P44541, EC 2.7.1.60
  an N-acyl-D-mannosamine + ATP = an N-acyl-D-mannosamine 6-phosphate + ADP + H(+) [RHEA:23832]
  Function: Catalyzes the phosphorylation of N-acetylmannosamine (ManNAc) to ManNAc-6-P.
Step 3 of 5: N-acetylmannosamine-6-phosphate 2-epimerase, gene nanE (HI_0145), UniProt P71340, EC 5.1.3.9
  an N-acyl-D-mannosamine 6-phosphate => an N-acyl-D-glucosamine 6-phosphate [RHEA:23932]
  aldehydo-N-acetyl-D-mannosamine 6-phosphate => N-acetyl-D-glucosamine 6-phosphate [RHEA:25257]
  Function: Epimerase involved in the degradation of sialic acid. Converts N-acetylmannosamine-6-phosphate (ManNAc-6-P) to N-acetylglucosamine-6-phosphate (GlcNAc-6-P).
  Evidence for the pathway: by sequence model
Step 4 of 5: N-acetylglucosamine-6-phosphate deacetylase, gene nagA (HI_0140), UniProt P44537, EC 3.5.1.25
  N-acetyl-D-glucosamine 6-phosphate + H2O = D-glucosamine 6-phosphate + acetate [RHEA:22936]
  Cofactors: a divalent metal cation
  Evidence for the pathway: by similarity
Step 5 of 5: Glucosamine-6-phosphate deaminase, gene nagB (HI_0141), UniProt P44538, EC 3.5.99.6
  alpha-D-glucosamine 6-phosphate + H2O = beta-D-fructose 6-phosphate + NH4(+) [RHEA:12172]
  Regulation: Allosterically activated by N-acetylglucosamine 6-phosphate (GlcNAc6P).
  Function: Catalyzes the reversible isomerization-deamination of glucosamine 6-phosphate (GlcN6P) to form fructose 6-phosphate (Fru6P) and ammonium ion.
